Candidate Homo sapiens genes, from OCR of the figure and alias matching: CD4, MICB, MICA, CTSB, IFI30, CCL5, ERAP1, CXCL11

Caption: Viral miR-mediated evasion of adaptive immune responses. Antigens are presented by two major pathways, MHC class I and MHC class II. In MHC class I pathway, endogenous viral antigens are degraded via proteasome machinery, translocated to endoplasmic reticulum through TAP proteins and are processed by proteases like ERAP. Processed peptides are assembled with MHC-I complex to be presented predominantly to CD8+ T cells. MHC class II pathway involves exogenous antigen internalization by several pathways, including phagocytosis, macropinocytosis, and endocytosis. Antigens are trafficked to a mature or late endosomal compartment where they are processed and loaded onto MHC-II molecules that present antigens to CD4+ T cells. Numerous viral miR are known to impair both MHC class I and II pathways by targeting one or more components of the same pathways. In addition, some critical genes (eg, MICB) are targeted by multiple herpesvirus miR indicating selective evolution of miR sequences that can interfere with antigen processing and presentation pathway. Inhibition by viral miR is shown as blocked line highlighted in red. By virtue of their direct interaction with host and viral transcripts, v-miRs can impair components of MHC class I (antigenic peptide transporter TAP, and protease ERAP1) and class II (cathepsin B); inhibit release of proinflammatory and antiviral cytokines; protect infected cell from CD4+/CD8+ T cell response and NK cell-mediated cytolysis; reduce highly antigenic viral antigens (LMP1/ LMP2A)
Paper: Immunomodulatory roles of human herpesvirus-encoded microRNA in host-virus interaction. Afsar R. Naqvi. Rev Med Virol. ;30(1):e2081-e2081. PMC7398577, F3
Pathway figure: Viral miR-mediated evasion of adaptive immune responses
